Measured equilibrium constants and enthalpies of enzyme-catalysed reactions
ATP(aq) + pyruvate(aq) + orthophosphate(aq) = AMP(aq) + phosphoenolpyruvate(aq) + pyrophosphate(aq)
  Sugiyama T.; Biochemistry; 12 2862 (1973). Method: enzymatic assay and spectrophotometry.
  - K' 0.0049, T 298.15 K, pH 7.24, rating C
ATP(aq) + pyruvate(aq) + orthophosphate(aq) = AMP(aq) + phosphoenolpyruvate(aq) + pyrophosphate(aq)
  Hatch M.D.; Slack C.R.; Biochem. J.; 106 141 (1968). Buffer: Tris (0.038 mol dm-3) + HCl.
  - K' 0.0002, T 295.15 K, pH 8.3, rating C
ATP(aq) + pyruvate(aq) + orthophosphate(aq) = AMP(aq) + phosphoenolpyruvate(aq) + pyrophosphate(aq)
  Reeves R.E.; Menzies R.A.; Hsu D.S.; J. Biol. Chem.; 243 5486 (1968). Method: enzymatic assay and spectrophotometry. Buffer: (imidazole + HCl) and (Tris + HCl) + Tris (0.023 mol dm-3).
  - K' 0.000877, T 298.15 K, pH 7, rating B
  - K' 0.000826, T 298.15 K, pH 7.06, rating B
  - K' 0.00119, T 298.15 K, pH 7.18, rating B
  - K' 0.00145, T 298.15 K, pH 7.22, rating B
  - K' 0.5, T 298.15 K, pH 8.39, rating B
  - K' 0.01, T 298.15 K, pH 7.53, rating B
  - K' 0.00555, T 298.15 K, pH 7.39, rating B
  - K' 0.000175, T 298.15 K, pH 6.51, rating B
  - K' 0.000935, T 298.15 K, pH 6.91, rating B
  - K' 0.17, T 298.15 K, pH 8.19, rating B
  - K' 0.071, T 298.15 K, pH 7.88, rating B

Thermodynamics of the reactions of pyruvate,orthophosphate dikinase (EC 2.7.9.1), NIST TECRDB.